Target: hsa-miR-34b;hsa-miR-34b*
Organism: Homo sapiens
Identifier: MIMAT0000685

Regulation collected from pathway and interaction resources:
- TP53 (Cellular tumor antigen p53) induces transcription of hsa-miR-34b;hsa-miR-34b* [TransmiR; PMID 17656095, 17823410, 19221490, 21205967, 22020437, 22844244]
- FOXO3 (Forkhead box protein O3) induces transcription of hsa-miR-34b;hsa-miR-34b* [TransmiR; PMID 25578861]
- SNAI1 (Zinc finger protein SNAI1) represses transcription of hsa-miR-34b;hsa-miR-34b* [TransmiR; PMID 22134354]
- ZEB1 (Zinc finger E-box-binding homeobox 1) represses transcription of hsa-miR-34b;hsa-miR-34b* [TransmiR; PMID 22134354]